Organism: Mus musculus
Source: PhosphoSitePlus regulatory sites

Modified sites with a known effect (2):
- Y377 phosphorylation: LCAESMLyHCMSDSE | domain Sprouty | process: cell differentiation, altered; signaling pathway regulation | note: inhibits the Ras/ERK pathway | PMID 21531714
- Y420 phosphorylation: IVPCMCCyVPLRMCH | domain Sprouty | process: cell differentiation, altered; signaling pathway regulation | note: inhibits the Ras/ERK pathway | PMID 21531714

Protein: Spred1 (sprouty protein with EVH-1 domain 1, related sequence)
Protein type: Inhibitor
UniProt: Q924S8
